Reaction: Malic enzyme + NADPH = Enzyme-ligand complex
Not balanced or not checked.
Compounds:
- Malic enzyme (MNXM1100210; sabiorkM:31147)
- NADPH (MNXM738702; chebi:57783), C21H26N7O17P3, charge -4, SMILES NC(=O)C1=CN([C@@H]2O[C@H](COP(=O)([O-])OP(=O)([O-])OC[C@H]3O[C@@H](N4C=NC5=C4N=CN=C5N)[C@H](OP(=O)([O-])[O-])[C@@H]3O)[C@@H](O)[C@H]2O)C=CC1
- Enzyme-ligand complex (MNXM162296; sabiorkM:29030)

The same reaction in each source database:
- SABIO-RK: NADPH + Malic enzyme = Enzyme-ligand complex

Names: malate dehydrogenase (oxaloacetate-decarboxylating) (NADP(+))
EC numbers: 1.1.1.40 (malate dehydrogenase (oxaloacetate-decarboxylating) (NADP(+)))
Source identifiers: SABIO-RK 15105
MetaNetX MNXR172879
